Curated chemical-gene interactions, Comparative Toxicogenomics Database
Organism: Homo sapiens

The compound results in increased activity of protein:
- CYP1A1 (PMID 12147272)

The compound results in increased expression of mRNA:
- CYP1A1 (PMID 11849738)

Compound: 2-hydroxypyridine (MeSH C017679)
